Organism: Pectobacterium atrosepticum (strain SCRI 1043 / ATCC BAA-672) (Erwinia carotovora subsp. atroseptica)

Sub-pathway: 5-aminolevulinate from L-glutamyl-tRNA(Glu)
Step 1 of 2: Glutamyl-tRNA reductase, gene hemA (ECA2189), UniProt Q6D552, EC 1.2.1.70
  (S)-4-amino-5-oxopentanoate + tRNA(Glu) + NADP(+) = L-glutamyl-tRNA(Glu) + NADPH + H(+) [RHEA:12344]
  Evidence for the pathway: by sequence model
Step 2 of 2: Glutamate-1-semialdehyde 2,1-aminomutase, gene hemL (ECA3307), UniProt Q6D1Z0, EC 5.4.3.8
  (S)-4-amino-5-oxopentanoate = 5-aminolevulinate [RHEA:14265]
  Cofactors: pyridoxal 5'-phosphate
  Location: Cytoplasm
  Evidence for the pathway: by sequence model

Sub-pathway: coproporphyrinogen-III from 5-aminolevulinate
Step 2 of 4: Porphobilinogen deaminase, gene hemC (ECA4188), UniProt Q6CZG3, EC 2.5.1.61
  4 porphobilinogen + H2O = hydroxymethylbilane + 4 NH4(+) [RHEA:13185]
  Cofactors: dipyrromethane
  Function: Tetrapolymerization of the monopyrrole PBG into the hydroxymethylbilane pre-uroporphyrinogen in several discrete steps.
  Evidence for the pathway: by sequence model
Step 4 of 4: Uroporphyrinogen decarboxylase, gene hemE (ECA0235), UniProt Q6DAL7, EC 4.1.1.37
  uroporphyrinogen III + 4 H(+) = coproporphyrinogen III + 4 CO2 [RHEA:19865]
  Location: Cytoplasm
  Function: Catalyzes the decarboxylation of four acetate groups of uroporphyrinogen-III to yield coproporphyrinogen-III.
  Evidence for the pathway: by sequence model

Sub-pathway: protoporphyrinogen-IX from coproporphyrinogen-III (O2 route)
Step 1 of 1: Oxygen-dependent coproporphyrinogen-III oxidase, gene hemF (ECA0874), UniProt Q6D8U8, EC 1.3.3.3
  coproporphyrinogen III + O2 + 2 H(+) = protoporphyrinogen IX + 2 CO2 + 2 H2O [RHEA:18257]
  Cofactors: a divalent metal cation
  Location: Cytoplasm
  Function: Involved in the heme biosynthesis. Catalyzes the aerobic oxidative decarboxylation of propionate groups of rings A and B of coproporphyrinogen-III to yield the vinyl groups in protoporphyrinogen-IX.
  Evidence for the pathway: by sequence model

Pathway: protoporphyrin-IX biosynthesis (porphyrin-containing compound metabolism) in Pectobacterium atrosepticum (strain SCRI 1043 / ATCC BAA-672) (Erwinia carotovora subsp. atroseptica).
